# Avermectin B2b
KEGG compound C11959

Properties:
- Formula: C47H72O15
- Exact mass: 876.4871
- Mol weight: 877.06
- Sequence: 0 Isk  1 Mtd  2 Man  3 Mak  4 Mak  5 Mad  6 Mtk  7 Mtd  8 Mad 9 Mtn  10 Man  11 Mtd  12 Man
- Type: PK
- Organism: Streptomyces avermitilis
- Gene: 0-2 aveA1 [sma:SAV_938]; 3-6 aveA2 [sma:SAV_939]; 7-9 aveA3 [sma:SAV_942]; 10-12 aveA4 [sma:SAV_943]

Reactions:
- Avermectin B2b monosaccharide + dTDP-L-oleandrose <=> Avermectin B2b + dTDP (R06493, EC 2.4.1.-)

Pathways:
- Biosynthesis of 12-, 14- and 16-membered macrolides (map00522)

Classification:
- Lipids > PK  Polyketides > PK04 Macrolides and lactone polyketides

Cross-references:
- CAS: 65195-58-6
- PubChem: 14120
- ChEBI: 29543
- LIPIDMAPS: LMPK04000018
- NIKKAJI: J91.852K
